Organism: Photobacterium profundum (strain SS9)

Sub-pathway: 3-deoxy-D-manno-octulosonate from D-ribulose 5-phosphate
Step 2 of 3: 2-dehydro-3-deoxyphosphooctonate aldolase, gene kdsA (PBPRA2841), UniProt Q6LNB8, EC 2.5.1.55
  D-arabinose 5-phosphate + phosphoenolpyruvate + H2O = 3-deoxy-alpha-D-manno-2-octulosonate-8-phosphate + phosphate [RHEA:14053]
  Location: Cytoplasm
  Evidence for the pathway: by sequence model

Pathway: 3-deoxy-D-manno-octulosonate biosynthesis (carbohydrate biosynthesis) in Photobacterium profundum (strain SS9).
